CD81: innate immunity interactions
Curated in InnateDB. Organism: Homo sapiens.

CD14 interacts with CD81 (physical association). fluorescent resonance energy transfer, monocyte, PMID 11745332
CD81 interacts with GFI1 (physical association). two hybrid, PMID 19506020
Complex of 4 interactors (physical association). anti bait coimmunoprecipitation, monocyte, peripheral blood, PMID 22589543